Reaction: N-Acetylgalactosamine 4-sulfate = H2O
Not balanced or not checked.

The same reaction in each source database:
- ModelSEED: H2O = N-Acetylgalactosamine 4-sulfate

Names: hyaluronoglucosaminidase
EC numbers: 3.2.1.35 (hyaluronoglucosaminidase)
Source identifiers: ModelSEED rxn07616
MetaNetX MNXR135643
